Pathway: urea degradation
Organism: Alkalilimnicola ehrlichii (strain ATCC BAA-1101 / DSM 17681 / MLHE-1)

Class: Nitrogen metabolism

Sub-pathway: CO(2) and NH(3) from urea (urease route)
Step 1 of 1: Urease subunit gamma, gene ureA (Mlg_0182), UniProt Q0ACA0, EC 3.5.1.5
  urea + 2 H2O + H(+) = hydrogencarbonate + 2 NH4(+) [RHEA:20557]
  Location: Cytoplasm
  Evidence for the pathway: by sequence model
Step 1 of 1: Urease subunit beta, gene ureB (Mlg_0183), UniProt Q0AC99, EC 3.5.1.5
  urea + 2 H2O + H(+) = hydrogencarbonate + 2 NH4(+) [RHEA:20557]
  Location: Cytoplasm
  Evidence for the pathway: by sequence model
